Variant: GABRA5 mutation
KEGG variant 2558v1, Homo sapiens
Type: Loss of function
Gene: GABRA5  gamma-aminobutyric acid receptor subunit alpha-5 precursor

[Variations]
  mutations; OmimVar: 137142

[Networks]
  Neuroactive ligand signaling (nt06544)

[Diseases]
  Early infantile epileptic encephalopathy (H00606)

[References]
  Butler KM et al. De novo variants in GABRA2 and GABRA5 alter receptor function and contribute to early-onset epilepsy. Brain 141:2392-2405 (2018) PMID:29961870
  Hernandez CC et al. Altered inhibitory synapses in de novo GABRA5 and GABRA1 mutations associated with early onset epileptic encephalopathies. Brain 142:1938-1954 (2019) PMID:31056671
